Regulon: MetR regulon
Species: Xanthomonas axonopodis pv. citri str. 306
Database: RegPrecise 3
Biological process: Methionine biosynthesis
Effector: Homocysteine
Regulator family: LysR
Regulator locus tag: XAC0333
Regulog: MetR - Xanthomonadales
Regulator type: Transcription factor
Regulation mode: repressor
Size: 6 genes in 2 operons
Method: comparative genomics reconstruction; positions are relative to the first gene's start codon

Regulated operons:
Operon metR-PF02677-metF
  Site: ATGAATTCGGATCAT at -19 (score 5.4)
  metR (XAC0333): Homocysteine-responsive transcriptional regulator of methionine metabolism, LysR family
  PF02677 (XAC0332): Protein of unknown function DUF208
  metF (XAC0331): 5,10-methylenetetrahydrofolate reductase (EC 1.5.1.20)
Operon PF03358-PF08908-metE
  Site: ATGATCCGAATTCAT at -186 (score 5.4)
  PF03358 (XAC0334): NADPH-dependent FMN reductase
  PF08908 (XAC0335): Protein of unknown function DUF1852
  metE (XAC0336): 5-methyltetrahydropteroyltriglutamate--homocy5-methyltetrahydropteroyltriglutamate--homocysteine methyltransferase (EC 2.1.1.14)ent isozyme) (cobalamin-independent methionine synthase)
